Sustainable Biomass‐Derived Single‐Atom Catalysts for Fenton‐Like Catalysis
Sustainable Biomass‐Derived Single‐Atom Catalysts for Fenton‐Like Catalysis. Selusiwe Ncube, et al. Small. 2025 Jul 09;21(35). PMC12410915, S2

Effect of different active sites with different coordination number, coordination environment, N species and type of metal center on degradation pathways in Fenton‐like reactions for different biomass‐derived SACs
